# FruR2 - Xanthomonadales

Organism: Xanthomonadales
Source: RegPrecise 3
Regulator type: Transcription factor
Regulation mode: repressor
Genomes: Xanthomonas campestris pv. campestris str. ATCC 33913 (5 genes); Stenotrophomonas maltophilia K279a (5 genes); Xanthomonas axonopodis pv. citri str. 306 (5 genes)
Most common sites: CACTGGGACCGTTCCCGCTC, GAGCGGGAACGGTCCCAGTG, CCGTGGGAACGTTCCCACTA, TAGTGGGAACGTTCCCACGG, CATTGGAAACGTTCCCGGAA, CAGTGGGAACGTTCCCAATA

Regulated gene orthologs, most conserved first:
- fruB (PTS system, fructose-specific IIA component (EC 2.7.1.69) / Phosphotransferase system, phosphocarrier protein HPr / Phosphoenolpyruvate-protein phosphotransferase of PTS system (EC 2.7.3.9)): 3 of 3 genomes (XCC2370, Smlt2556, XAC2501)
- fruK (1-phosphofructokinase (EC 2.7.1.56)): 3 of 3 genomes (XCC2371, Smlt2557, XAC2502)
- fruA (PTS system, fructose-specific IIB component (EC 2.7.1.69) / PTS system, fructose-specific IIC component (EC 2.7.1.69)): 3 of 3 genomes (XCC2372, Smlt2558, XAC2503)
- fruO (Predicted fructose-specific outer membrane porin): 3 of 3 genomes (XCC2373, Smlt2559, XAC2504)
- fruR2 (Transcriptional regulator for fructose utilization, LacI family): 3 of 3 genomes (XCC2369, Smlt2555, XAC2500)

Biological process: Fructose utilization
Effector: Fructose-1-phosphate
Regulator family: LacI
